Partial action pathways of H2S donors and their derivatives on TNBC
Hydrogen sulfide and its donors: Novel antitumor and antimetastatic therapies for triple-negative breast cancer. Haonan Li, et al. Redox Biol. 2020 Jul;34:101564. PMC7218030, F3

Schematic diagram of partial action pathways of H2S donors and their derivatives on TNBC. H2S donors and their derivatives participate in the regulation of multiple pathways to induce apoptosis and block the invasion, proliferation and metastasis of TNBC cells by triggering the release of H2S in response to specific stimuli. They not only promote TNBC cells apoptosis by activating mitochondrial apoptosis pathway and inhibiting phosphorylation or expression of related proteins involved in NF-κB, PI3K/Akt/mTOR, Ras/Raf/MEK/ERK signaling pathways, but also ameliorate aberrant activation of the β-catenin pathway, followed by MMP-2/9 activity inhibition and EMT reversal.

Automatic matches of the figure's words to Homo sapiens gene names (unchecked): CTNNB1, FOXQ1, MTOR, CASP9, CASP3
